Organism: Homo sapiens
Source: scConnect, family

Members (4):
- SLC37A1, SLC37A2, SLC37A3, SLC37A4

Category: SLC37 family of phosphosugar/phosphate exchangers